Regulon: SAG1910 regulon
Organism: Streptococcus uberis 0140J
Source: RegPrecise 3
Regulator type: Transcription factor
Regulation mode: repressor
Size: 2 genes in 2 operons
Method: comparative genomics reconstruction; positions are relative to the first gene's start codon
Biological process: unknown
Regulator family: MarR
Regulator locus tag: SUB0258
Regulog: SAG1910 - Streptococcaceae

Regulated operons:
Operon SDEG_0249
  Sites: CATTACTAATTAGTAATA at -101 (score 5.6); AATAACTACATAGTATTA at -79 (score 5.4); AATCACTATATAGTGACT at -58 (score 5.5)
  SDEG_0249 (SUB0259): Predicted NADPH-dependent FMN reductase
Operon SAG1910
  Site: TATCACTAACTAGTTATA at -46 (score 5.7)
  SAG1910 (SUB0258): Predicted transcriptional regulator, MarR family
